Proposed model for how the activation of ECM receptor pathway in the adipose tissue is linked to obesity-associated insulin resistance
Adipose extracellular matrix remodelling in obesity and insulin resistance. De Lin, et al. Biochem Pharmacol. ;119:8-16. PMC5061598, F2

Proposed model for how the activation of ECM receptor pathway in the adipose tissue is linked to obesity-associated insulin resistance. It is proposed that activation of ECM-receptor pathway would induce the expression of genes that mediate the metabolically unfavourable processes, including adipocyte death, inhibition of angiogenesis and attraction of pro-inflammatory macrophage infiltration which culminate in insulin resistance. Potential downstream intracellular signalling partners of each ECM receptor include FAK for integrin receptors [], ERM for CD44 receptor [] and MAPKs for CD36 receptor []. ECM: extracellular matrix; FAK: focal adhesion kinase; ERM: ezrin–radixin–moesin; MAPKs: mitogen-activated protein kinases; VEGF: vascular endothelial growth factor; ATM: adipose tissue macrophage.

Automatic matches of the figure's words to Homo sapiens gene names (unchecked): CD44, CD36, XBP1, ATM, VEGFA
